Functional roles, each with the reactions it catalyses.

Alcohol dehydrogenase (EC 1.1.1.1)
  NAD + Ethanol <=> NADH + H+ + Acetaldehyde (rxn00543)
  NADH + H+ + D-Glyceraldehyde => NAD + Glycerol (rxn00763)
Acetaldehyde dehydrogenase (EC 1.2.1.10)
  NAD + CoA + Acetaldehyde <=> NADH + Acetyl-CoA + H+ (rxn00171)
Acetyl-CoA acetyltransferase (EC 2.3.1.9)
  2 Acetyl-CoA <=> CoA + Acetoacetyl-CoA (rxn00178)
  Acetyl-CoA + Butyryl-CoA <=> CoA + 3-Oxohexanoyl-CoA (rxn00874)
Acetyl-CoA:acetoacetyl-CoA transferase, alpha subunit (EC 2.8.3.8)
  Acetate + Butyryl-CoA <=> Acetyl-CoA + Butyrate (rxn00875)
  Acetate + Acetoacetyl-CoA <=> Acetyl-CoA + Acetoacetate (rxn00990)
  Succinyl-CoA + Naphthyl-2-methyl-succinic acid <=> Succinate + Naphthyl-2-methyl-succinyl-CoA (rxn04713)
Acetyl-CoA:acetoacetyl-CoA transferase, beta subunit (EC 2.8.3.8)
  Acetate + Butyryl-CoA <=> Acetyl-CoA + Butyrate (rxn00875)
  Acetate + Acetoacetyl-CoA <=> Acetyl-CoA + Acetoacetate (rxn00990)
  Succinyl-CoA + Naphthyl-2-methyl-succinic acid <=> Succinate + Naphthyl-2-methyl-succinyl-CoA (rxn04713)
3-hydroxybutyryl-CoA dehydrogenase (EC 1.1.1.157)
  NADP + (S)-3-Hydroxybutyryl-CoA <=> NADPH + H+ + Acetoacetyl-CoA (rxn01452)
Butyryl-CoA dehydrogenase (EC 1.3.99.2)
  NADH + H+ + Crotonyl-CoA => NAD + Butyryl-CoA (rxn00868)
  O2 + 2 Isobutyryl-CoA => 2 H2O + 2 Methacrylyl-CoA (rxn01923)
  O2 + 2 2-Methylbutyryl-CoA => 2 H2O + 2 Tiglyl-CoA (rxn02268)
3-hydroxybutyryl-CoA dehydratase (EC 4.2.1.55)
  (R)-3-Hydroxybutanoyl-CoA <=> H2O + Crotonyl-CoA (rxn02168)
NADH-dependent butanol dehydrogenase A (EC 1.1.1.-)
  NADH + H+ + Butanal <=> NAD + n-Butanol (rxn02527)
NADH-dependent butanol dehydrogenase B (EC 1.1.1.-)
  NADH + H+ + Butanal <=> NAD + n-Butanol (rxn02527)

Name of this SEED subsystem: Acetone Butanol Ethanol Synthesis
Class: Carbohydrates > Fermentation